DNA topoisomerase I (type 1A) (EC 5.6.2.1): catalytic mechanism

DNA topoisomerase enzymes modify DNA super-helicity and perform DNA decatenation using scission, manipulation and ligation reactions. Two families of topoisomerases exist, group I and II, cleaving single and double stranded DNA respectively. Each family can be subdivided into A and B groups, which represent subsets of proteins with no similarity in structure or sequence. All topoisomerases use a tyrosine to cleave DNA, forming a short-lived phosphotyrosyl intermediate. These bacterial enzymes reduce the topological stress in the DNA structure by relaxing negatively, but not positively, supercoiled DNA. Different classes of enzyme relax DNA to different extents and, for the 1A enzymes, activity correlates with the degree of DNA substrate superhelicity. Type I DNA topoisomerase enzymes alter the topology of DNA by transiently breaking one or two strands of DNA, passing a single or double strand through the break and then resealing the break. This allows for the interconversion of topological isomers, which is necessary for a number of cellular transactions such as replication, transcription and recombination. The enzyme is a member of the IA sub family, classified by the covalently bound enzyme-DNA intermediate. Unlike group II enzymes, the reactions catalysed by Escherichia coli topoisomerase are not coupled to binding or hydrolysis of ATP. Full-length topoisomerase I from Escherichia coli is a 97kDa metalloprotein containing three Zn(II) cations at the C-terminus. The structure annotated is a 67kDa, N-terminal truncation protein. While the tetra-cysteine motifs, thought to bind Zn(II) are not required for single strand DNA cleavage, without them the protein cannot relax negatively supercoiled DNA. However, the substrate specificity and reaction characteristics of the N-terminal truncation fragment are thought to parallel the full length and Zn depleted enzyme.
Reference protein: DNA topoisomerase 1, topA (P06612) of Escherichia coli (strain K12)
Reaction: single-stranded DNA (CHEBI:9160) => single-stranded DNA (CHEBI:9160)

Catalytic residues:
- Arg321 (Arg321 in PDB 1ecl chain A, CATH 1.10.290.10): electrostatic stabiliser
- Asp111 (Asp111 in PDB 1ecl chain A, CATH 3.40.50.140): electrostatic stabiliser, hydrogen bond acceptor, hydrogen bond donor, increase acidity, metal ligand, proton acceptor, proton donor, proton relay
- Asp113 (Asp113 in PDB 1ecl chain A, CATH 3.40.50.140): metal ligand
- Glu115 (Glu115 in PDB 1ecl chain A, CATH 3.40.50.140): metal ligand
- Tyr319 (Tyr319 in PDB 1ecl chain A, CATH 1.10.290.10): activator, covalently attached, hydrogen bond acceptor, nucleofuge, nucleophile, proton acceptor, proton donor
- His365 (His365 in PDB 1ecl chain A, CATH 1.10.290.10): electrostatic stabiliser, hydrogen bond acceptor, hydrogen bond donor, increase acidity, proton acceptor, proton donor
- Glu9 (Glu9 in PDB 1ecl chain A, CATH 3.40.50.140): electrostatic stabiliser, hydrogen bond acceptor, hydrogen bond donor, increase acidity, metal ligand, proton acceptor, proton donor, proton relay

Mechanism proposal 1 (rating 3 of 3): The enzyme mechanism is generally accepted to proceed via two sequential trans-esterification reactions. Initially, the enzyme recognises and binds a DNA region, positioning the DNA in the active site. Cleavage of the single stranded DNA occurs via the nucleophilic attack of the Tyr 319 hydroxyl group at the 5' phosphoryl end, with the formation of a covalent bond between the two, while the 3' end remains non-covalently bound to the enzyme. The enzyme opens to allow the passage of the other strand through the gap created by separating the broken ends of the DNA. The gap closes, trapping the DNA strand, and acts to re-ligate the cleaved strand. The enzyme then opens to release both the re-ligated strand and the strand held in the transient gap.
Step 1. Cleavage of the single-stranded DNA via the formation of a covalent bond between then 5’-phosphoryl group and the hydroxyl of the active site tyrosine. The 3’ end of the DNA remains non-covalently bound to the enzyme.
Step 2. Cleavage of the single-stranded DNA via the formation of a covalent bond between then 5'-phosphoryl group and the hydroxyl of the active site tyrosine. The 3' end of the DNA remains non-covalently bound to the enzyme.
Step 3. Tyr319 is reprotonated by His375, through a relay of acidic residues within the active site.
Chemical components: enzyme-substrate complex formation, inferred reaction step, overall product formed, bimolecular nucleophilic substitution, native state of enzyme regenerated, intermediate collapse, overall reactant used, intermediate formation, proton transfer
References: Three-dimensional structure of the 67K N-terminal fragment of E. coli DNA topoisomerase I (PMID:8114910); Identification of Active Site Residues in Escherichia coli DNA Topoisomerase I (PMID:9497321); Biochemical Characterization of an Invariant Histidine Involved in Escherichia coli DNA Topoisomerase I Catalysis (PMID:11809772); Structure and mechanism of action of type IA DNA topoisomerases (PMID:20210704); Effects of magnesium and related divalent metal ions in topoisomerase structure and function. (PMID:19188255)
